# Cell_cycle_exit
Type: phenotype
Organism: Homo sapiens
Identifier: SIGNOR-PH41

Targets:
- Cell_cycle_exit (phenotype) up-regulates Skeletal_muscle_differentiation (phenotype) (indirect). PMID 9388774